Left side:
- a 5'-end NAD(+)-phospho-ribonucleoside in snoRNA: GENERIC:15699; reactive part a 5'-end NAD(+)-phospho-ribonucleoside residue (CHEBI:144029)
- H2O [water]: CHEBI:15377; formula H2O, charge 0; SMILES O
Right side:
- a 5'-end phospho-ribonucleoside in snoRNA: GENERIC:15700; reactive part 5'-end ribonucleotide residue (CHEBI:138282)
- NAD(+) [NAD(1−)]: CHEBI:57540; formula C21H26N7O14P2, charge -1; SMILES NC(=O)c1ccc[n+]([C@@H]2O[C@H](COP(=O)([O-])OP(=O)([O-])OC[C@H]3O[C@@H](n4cnc5c(N)ncnc54)[C@H](O)[C@@H]3O)[C@@H](O)[C@H]2O)c1
- H(+) [hydron]: CHEBI:15378; formula H, charge 1; SMILES [H+]
Reaction SMILES (left to right): *O[C@H]1[C@@H](O)[C@H](*)O[C@@H]1COP(=O)([O-])O[C@H]1[C@@H](O)[C@H](N2C=NC3=C2N=CN=C3N)O[C@@H]1COP(=O)([O-])OP(=O)([O-])OC[C@H]1O[C@@H]([N+]2=CC(C(N)=O)=CC=C2)[C@H](O)[C@@H]1O.[H]O[H]>>*O[C@H]1[C@@H](O)[C@H](*)O[C@@H]1COP(=O)([O-])[O-].NC(=O)C1=CC=C[N+]([C@@H]2O[C@H](COP(=O)([O-])OP(=O)([O-])OC[C@H]3O[C@@H](N4C=NC5=C4N=CN=C5N)[C@H](O)[C@@H]3O)[C@@H](O)[C@H]2O)=C1.[H+]
Status: approved, chemically balanced.

Enzymes curated in Swiss-Prot (5 proteins, 5 organisms):
- Mus musculus (Mouse): Dxo, Decapping and exoribonuclease protein (O70348; physiological direction left-to-right; experimental; PMID:28283058)
- Bos taurus (Bovine): DXO, Decapping and exoribonuclease protein (Q5E9Y5; physiological direction left-to-right; by similarity)
- Homo sapiens (Human): DXO, Decapping and exoribonuclease protein (O77932; physiological direction left-to-right; by similarity)
- Rattus norvegicus (Rat): Dxo, Decapping and exoribonuclease protein (Q6MG77; physiological direction left-to-right; by similarity)
- Xenopus laevis (African clawed frog): dxo, Decapping and exoribonuclease protein (Q5HZT0; physiological direction left-to-right; by similarity)

Literature: PMID:29544676, PMID:28283058

These participants make up RHEA:60892: a 5'-end NAD(+)-phospho-ribonucleoside in snoRNA + H2O = a 5'-end phospho-ribonucleoside in snoRNA + NAD(+) + H(+)
